MNXR152126: Beta-Alanine dipeptidase

Reaction: beta-alanine (MNXM144) + N pai Methyl L histidine (MNXM739683) = anserine (MNXM2639) + H2O (WATER)
Not balanced or not checked.
Compounds:
- beta-alanine (MNXM144; chebi:57966), C3H7NO2, charge 0, SMILES [NH3+]CCC(=O)[O-]
- N pai Methyl L histidine (MNXM739683; biggM:NPmehis)
- anserine (MNXM2639; chebi:58445), C10H16N4O3, charge 0, SMILES CN1C=NC=C1C[C@H](NC(=O)CC[NH3+])C(=O)[O-]
- H2O (WATER; mnx:WATER), H2O, charge 0, SMILES [H]O[H]
EC numbers: 3.4.13.20 (beta-Ala-His dipeptidase); 3.4.13.5 (Xaa-methyl-His dipeptidase)

The same reaction in each source database:
- BiGG BADP (Beta-Alanine dipeptidase): Beta-Alanine + N pai  Methyl L histidine C7H11N3O2 = H2O H2O + Anserine
